Pathway figure: Transcriptomics of developing wild sunflower seeds from the extreme ends of a latitudinal gradient differing in seed oil composition
Paper: Transcriptomics of developing wild sunflower seeds from the extreme ends of a latitudinal gradient differing in seed oil composition. Max H. Barnhart, et al. Plant Direct. 2022 Jul;6(7):e423. PMC9307388, F2

Caption: Simplified overview of the plant fatty acid biosynthetic pathway. The first step of fatty acid (FA) biosynthesis in the plastid is the conversion of Acetyl‐coenzyme A (CoA) to malonyl‐CoA by acteyl‐CoA carboxylase (ACCase) which is then further converted to malonyl acyl‐carrier protein (ACP) by malonyl coenzyme A:acyl carrier protein transacylase (MCAMT). From there, fatty acid synthase (FASII complex, a multi‐enzyme complex made up of several fatty acid biosynthesis genes) catalyzes several elongation steps to produce 16:0‐ACP. Ketoacyl‐synthase II (KASII, often considered a component of the FAS complex) further elongates 16:0‐ACP into 18:0‐ACP. SAD then removes the first double bond from these molecules to form a 16:1‐ACP and 18:1‐ACP (SAD exhibits a strong substrate preference for 18:0‐ACP over 16:0‐ACP). FatB and FatA remove the acyl‐carrier protein to form palmitic, stearic, and oleic acid. Long‐chain acyl‐CoA synthetase (LACS) converts free FAs into acyl‐CoAs which are then transferred to the endoplasmic reticulum where lysophosphatidylcholine acyltransferase (LPCAT) removes the CoA and replaces it with phosphatidylcholine (PC). FAD2 then desaturates 18:1‐PC into 18:2‐PC before FAD3 further desaturates that into 18:3‐PC. Those polyunsaturated fatty acid (PUFA)‐PC molecules are then converted into PUFA‐CoA by the combined activity of phospholipase A2 (PLA2) and LACS4/9 before finally being converted into linoleic and alpha‐linoleic acid. PUFA‐PC, PUFA‐CoA, and free PUFAs in the ER can all be used to produce other lipid‐based molecules. Oleic acid can also be converted into linoleic and alpha‐linoleic acid in the plastid through the activity of FAD6 and FAD7/8 respectively, but this is not the primary pathway for FA desaturation (Bates et al., ; Jung et al., ; Ohlrogge et al., ).
